Proposed biosynthetic pathways for native AfoE product 1
Rational Domain Swaps Reveal Insights about Chain Length Control by Ketosynthase Domains in Fungal Nonreducing Polyketide Synthases. Ting Liu, et al. Org Lett. 2014 Mar 21;16(6):1676-1679. PMC3993715, F2

(A) Proposed biosynthetic pathways for native AfoE product 1. (B) Proposed biosynthetic pathway for 5 from Chimera A. (C) Proposed biosynthetic pathway for 3 from Chimera A.
